Caption: Schematic diagram describing how OBP4 regulates root hair growth. application induces OBP4 expression and consequently leads to reduced levels of RSL2, causing root hair growth retardation. OBP4 directly binds the RSL2 promoter to repress its expression. The OBP4-RSL2 pathway may fine-tune the root hair developmental program governed by RHD6 and RSL1 to determine the final length of root hairs. Similarly, RSL4, a close homolog of RSL2, also is regulated by developmental signaling, via RHD6 and RSL1, and fine-tuned by phosphate signaling.
Paper: ABA Suppresses Root Hair Growth via the OBP4 Transcriptional Regulator. Bart Rymen, et al. Plant Physiol. 2017 Mar;173(3):1750-1762. PMC5338652, F7
Pathway figure: Schematic diagram describing how OBP4 regulates root hair growth
